Eplerenone
KEGG compound C12512

## Properties
  Formula: C24H30O6
  Exact mass: 414.2042
  Mol weight: 414.49

## Comment
  Same as: D01115

## Cross-references
  CAS: 107724-20-9
  PubChem: 582902
  ChEBI: 31547
  PDB-CCD: YNU[PDBj]
  J-GLOBAL: J835.298D
